prosolanapyrone-II oxidase
Rhea reaction RHEA:31679

Enzyme classification: EC 1.1.3.42, prosolanapyrone-II oxidase
Equation: prosolanapyrone II + O2 = prosolanapyrone III + H2O2
Left side:
- prosolanapyrone II: CHEBI:38238; formula C18H24O4, charge 0; SMILES C/C=C/C=C/CCCC/C=C/c1cc(OC)c(CO)c(=O)o1
- O2 [dioxygen]: CHEBI:15379; formula O2, charge 0; SMILES O=O
Right side:
- prosolanapyrone III: CHEBI:63164; formula C18H22O4, charge 0; SMILES C/C=C/C=C/CCCC/C=C/c1cc(OC)c(C=O)c(=O)o1
- H2O2 [hydrogen peroxide]: CHEBI:16240; formula H2O2, charge 0; SMILES OO
Reaction SMILES (left to right): C/C=C/C=C/CCCC/C=C/C1=CC(OC)=C(CO)C(=O)O1.O=O>>[H]C(=O)C1=C(OC)C=C(/C=C/CCCC/C=C/C=C/C)OC1=O.[H]OO[H]
Status: approved, chemically balanced.
Gene Ontology function: GO:0047639 alcohol oxidase activity
Cross-references: MetaCyc RXN-12674; KEGG R09807
Specific form of: a primary alcohol + O2 = an aldehyde + H2O2 (RHEA:19829)

Enzymes curated in Swiss-Prot (1 proteins, 1 organisms):
- Alternaria solani: sol5, Bifunctional solanapyrone synthase (D7UQ40; physiological direction left-to-right; experimental; PMID:18256508, PMID:20486243, PMID:9659400)

Literature: PMID:18256508, PMID:20486243, PMID:9659400
